# SIM1
Organism: Homo sapiens
Identifier: P81133
Protein name: Single-minded homolog 1

Regulation collected from pathway and interaction resources:
- AR (Androgen receptor) regulates transcription of SIM1 [HTRIdb; PMID 20610535]
- ARNT (Aryl hydrocarbon receptor nuclear translocator) induces transcription of SIM1 [ExTRI, NTNU.Curated; PMID 14660629]
- DNMT3A (DNA (cytosine-5)-methyltransferase 3A) represses transcription of SIM1 [GOA; PMID 23042785]
- FOXP3 (Forkhead box protein P3) regulates transcription of SIM1 [HTRIdb; PMID 20554955]
- WT1 (Wilms tumor protein) represses transcription of SIM1 [GOA; PMID 23042785]

Intercellular roles and location: intracellular